MPP1 (Homo sapiens): relations recorded in Comparative Toxicogenomics Database
Gene-to-gene relations here were derived automatically, often by joining two papers through a shared chemical. They need not mean that one gene acts on the other.

MPP1 has its expression controlled by NOG [PMID 27188386].
MPP1 has its state changed by AQP7 [PMID 11972053, 32406909]; AQP9 [PMID 11972053, 19341753, 32406909]; AS3MT [PMID 28537708, 32406909]; CTSL [PMID 23968587, 32406909]; GSTO1 [PMID 16930657, 32406909]; PNP [PMID 12928150, 19248796, 32406909]; SLCO1B1 [PMID 16479312, 32406909].
MPP1 is affected by 17beta-estradiol [PMID 20660070]; CHIR 99021 [PMID 31711903]; FR900359 [PMID 37730182]; Lactic Acid [PMID 30851411]; acrolein [PMID 32699268]; all-trans-retinoic acid [PMID 23724009, 31711903, 33167477]; alpha-pinene [PMID 32699268]; arsenite(3-) [PMID 32406909]; benzo[a]pyrene [PMID 26238291, 27901495, 32234424]; bis(2-ethylhexyl) phthalate [PMID 19850644, 31163220]; bisphenol A [PMID 21786754, 22574217, 31601247]; bisphenol F [PMID 34186270]; butanal [PMID 26079696]; cisplatin [PMID 27392435]; cyclosporin A [PMID 25562108, 27989131]; dorsomorphin [PMID 27188386]; doxorubicin [PMID 29803840]; glycidyl methacrylate [PMID 36641056]; methotrexate [PMID 24657277]; ozone [PMID 32699268]; paracetamol [PMID 22230336, 29246445]; phenylmercury acetate [PMID 26272509, 27188386]; potassium chromate [PMID 22714537]; potassium dichromate [PMID 23718831]; progesterone [PMID 20660070].
MPP1 is affected by propanal [PMID 26079696]; silicon dioxide [PMID 25895662]; sodium arsenite [PMID 28595984, 29361514, 34032870]; sunitinib [PMID 31533062]; temozolomide [PMID 31758290]; valproic acid [PMID 24383497, 26272509, 27188386, 28001369]; volatile organic compound [PMID 32699268].
MPP1 is in a complex with G3BP1.